Organism: Homo sapiens

Regulation collected from pathway and interaction resources:
1. Binding partners, no direction known: KCTD21 [HINT, HuRI; PMID 33961781]; LIMK1 [HINT, HuRI; PMID 33961781]

Intercellular roles and location: secreted

Target: C22orf15
Identifier: Q8WYQ4
Protein name: Uncharacterized protein C22orf15